Estradiol
Kryptolebias marmoratus, Comparative Toxicogenomics Database, MeSH D004958

Estradiol results in increased expression of mRNA:
- FIGLA, NR0B1, STAR, WT1 (PMID 21632026)
- MRAS, RRAS, RRAS2 (PMID 19000778)
- FSHB, LHB (PMID 20647052)

Estradiol results in decreased expression of mRNA:
- DMRT1, NR5A2 (PMID 21632026)
- GNRHR (PMID 18280221)
- MGMT (PMID 20965277)

Estradiol results in increased expression of:
- FSHB, LHB (PMID 19456401)
